Hook3 (MGI:MGI:2443554)
GO-CAM causal activity model. Organism: Mus musculus.

Annotated activities:
- Hook3 acts causally upstream of or within neuronal stem cell population maintenance (occurs in extraembryonic component) [PMID 20152126]
- Hook3 acts causally upstream of or within microtubule anchoring at centrosome [PMID 20152126]
- Hook3 acts causally upstream of or within protein localization to centrosome [PMID 20152126]
- Hook3 acts causally upstream of or within interkinetic nuclear migration (occurs in brain) [PMID 20152126]
- Hook3 has protein binding; input Pcm1; occurs in extraembryonic component [PMID 20152126]
Other statements:
- Hook3 (located in centriolar satellite) [PMID 20152126]
- Hook3 (located in centrosome (part of brain ventricular layer)) [PMID 20152126]
- Hook3 (located in centrosome (part of extraembryonic component)) [PMID 20152126]
- Hook3 (located in cytoplasm) [PMID 20152126]